Deflazacort (USAN/INN)
KEGG drug D03671
Also called: Emflaza (TN)

Properties:
- Formula: C25H31NO6
- Exact mass: 441.2151
- Mol weight: 441.52

Efficacy:
- Anti-inflammatory, Glucocorticoid receptor agonist

Diseases:
- Duchenne muscular dystrophy

Targets:
- NR3C1 (GR)

Pathways of the targets:
- Neuroactive ligand-receptor interaction (hsa04080)

Metabolism:
- Enzyme: CYP3A4
- Transporter: ABCB1

Interactions:
- Drug interaction

Class:
- Anti-inflammatory
- DG01955  Corticosteroid
- DG02068  Glucocorticoid
- Metabolizing enzyme substrate
- DG01633  CYP3A/CYP3A4 substrate
- DG02913  CYP3A4 substrate
- Transporter substrate
- DG01665  ABCB1 substrate

Classification:
- Anatomical Therapeutic Chemical (ATC) classification > H SYSTEMIC HORMONAL PREPARATIONS, EXCL. SEX HORMONES AND INSULINS > H02 CORTICOSTEROIDS FOR SYSTEMIC USE > H02A CORTICOSTEROIDS FOR SYSTEMIC USE, PLAIN > H02AB Glucocorticoids > H02AB13 Deflazacort
- USP drug classification > Hormonal Agents, Stimulant/Replacement/Modifying (Adrenal) > Deflazacort
- Drug groups > Anti-inflammatory > DG01955  Corticosteroid > DG02068  Glucocorticoid
- Drug groups > Metabolizing enzyme substrate > DG01633  CYP3A/CYP3A4 substrate > DG02913  CYP3A4 substrate
- Drug groups > Transporter substrate > DG01665  ABCB1 substrate
- Drug classes > Anti-inflammatory > DG01955  Corticosteroid
- Target-based classification of drugs > Nuclear receptors > Estrogen like receptors > 3-Ketosteroid receptor > NR3C1 (GR)
- New drug approvals in the USA [br08319.html] > New molecular entities and new therapeutic biological products
- New drug approvals in the USA, Europe and Japan [br08328.html] > Approval dates by FDA, EMA and PMDA
- Drug metabolizing enzymes and transporters [br08309.html] > Drug metabolizing enzymes
- Drug metabolizing enzymes and transporters [br08309.html] > Drug transporters

Comment:
- ATC code: H02AB13
- Product: D03671<US>

Cross-references:
- CAS: 14484-47-0
- PubChem: 17397767
- LigandBox: D03671
- NIKKAJI: J83.648F
